Organism: Salmonella enterica subsp. enterica serovar Paratyphi A str. ATCC 9150
EC: 2.7.1.71
Specific function: Catalyzes the specific phosphorylation of the 3-hydroxyl group of shikimic acid using ATP as a cosubstrate.
Domains: SKI (PF01202)

Associated metabolites:
D-Erythrose

Pathways:
Biosynthesis of amino acids (map01230); Biosynthesis of secondary metabolites (map01110); chorismate biosynthesis; Phenylalanine, tyrosine and tryptophan biosynthesis (map00400)

Gene Ontology:
Biological process: cellular amino acid biosynthetic process; aromatic amino acid family biosynthetic process; chorismate biosynthetic process
Cellular component: cytoplasm
Molecular function: magnesium ion binding; ATP binding; shikimate kinase activity

References:
PMID 15531882

Protein: Shikimate kinase 2 (gene AROL, UniProt Q5PFV5, HMDBP12947); also called SK 2